Caption: Insulin resistance or hyperinsulinemia-related neurodegenerative pathway. Insulin resistance or hyperinsulinemia induces degradation of insulin-degrading enzyme (IDE), affects the MAPK signaling pathway, stimulates the amyloidogenic pathway, and inhibits the non-amyloidogenic pathway, thereby facilitating the accumulation of amyloidβ (Aβ). It also induces Akt downregulation that eventually boosts glycogen synthase kinase (GSK) β activation and inhibits phosphatase 2A (PP2A) which leads to neurofibrillary tangles (NFTs) formation.
Paper: Exploiting Common Aspects of Obesity and Alzheimer’s Disease. Sidra Tabassum, et al. Front Hum Neurosci. 2020;14:602360. PMC7769820, F2
Pathway figure: Insulin resistance or hyperinsulinemia-related neurodegenerative pathway
